Reaction: H(+) [side 1] + ADP [side 1] + Cu(+) [side 2] + phosphate [side 1] = ATP [side 1] + Cu(+) [side 1] + H2O [side 1]
Mass and charge balanced. Transport between compartments.
Compounds:
- H(+) (MNXM1; mnx:PROTON), H, charge 1, SMILES [H+]
- ADP (MNXM40333; chebi:456216), C10H12N5O10P2, charge -3, SMILES NC1=NC=NC2=C1N=CN2[C@@H]1O[C@H](COP(=O)([O-])OP(=O)([O-])[O-])[C@@H](O)[C@H]1O
- Cu(+) (MNXM734750; chebi:49552), Cu, charge 1, SMILES [Cu+]
- phosphate (MNXM9; chebi:43474), HO4P, charge -2, SMILES [H]OP(=O)([O-])[O-]
- ATP (MNXM3; chebi:30616), C10H12N5O13P3, charge -4, SMILES NC1=NC=NC2=C1N=CN2[C@@H]1O[C@H](COP(=O)([O-])OP(=O)([O-])OP(=O)([O-])[O-])[C@@H](O)[C@H]1O
- H2O (WATER; mnx:WATER), H2O, charge 0, SMILES [H]O[H]

The same reaction in each source database:
- BiGG: ADP C10H12N5O10P2 [cytosol] + H+ [cytosol] + Phosphate [cytosol] + Cu+ [periplasm] = ATP C10H12N5O13P3 [cytosol] + Cu+ [cytosol] + H2O H2O [cytosol]
- MetaCyc: Cu+ [inside] + ATP [inside] + H2O [inside] => Cu+ [outside] + ADP [inside] + phosphate [inside] + H+ [inside]
- ModelSEED: H2O [inside] + ATP [inside] + Cu(I) [inside] = ADP [inside] + Phosphate [inside] + H+ [inside] + Cu(I) [outside]

Names: Copper (Cu +1) ABC transporter (periplasm); P-type Cu(+) transporter
EC numbers: 3.6.3.54 (Transferred entry: 7.2.2.8); 7.2.2.8 (P-type Cu(+) transporter); 7.2.2.f
Source identifiers: BiGG CU1abcpp, MetaCyc RXN-14455, ModelSEED rxn40890
MetaNetX MNXR96949
